Organism: Escherichia coli K-12 MG1655
EC: 1.-.-.-
General function: xanthine catabolic process
Specific function: Probably has no xanthine dehydrogenase activity; however deletion results in increased adenine sensitivity, suggesting that this protein contributes to the conversion of adenine to guanine nucleotides during purine salvage.

Pathways:
Selenoamino acid metabolism (ec00450)

Gene Ontology:
Function: 2 iron, 2 sulfur cluster binding; cytosol; flavin adenine dinucleotide binding; iron ion binding; molybdopterin cofactor binding; oxidoreductase activity, acting on the aldehyde or oxo group of donors; purine ribonucleoside salvage; xanthine catabolic process; xanthine dehydrogenase activity; xanthine oxidase activity

Protein: Probable hypoxanthine oxidase XdhD (xdhD, b2881, UniProt Q46814)